C-X-C chemokine receptor type 4
Homo sapiens, CORUM

CXCR4 and CCR2 can assemble as homo- and heterooligomers, forming at least tetramers (PMID: 25053617). The chemokine stromal cell-derived factor (SDF-1alpha), the ligand for the CXCR4 receptor, induces a wide variety of effects that include calcium mobilization, chemotactic responses, bone marrow myelopoiesis, neuronal patterning, and prevention of HIV-1 infection. As occurs with the cytokine receptors in response to cytokines, the CXCR4 undergoes receptor dimerization after SDF-1alpha binding (PMID: 10506573).

Synonyms: CXCR4 homooligomer
Functions: chemotaxis; inflammatory response; immune response; G protein-coupled receptor signaling pathway; chemokine-mediated signaling pathway
Drugs: Plerixafor is a CXCR4 antagonist for use in combination with G-CSF to mobilize hematopoietic stem cells to the peripheral blood for collection and subsequent autologous transplantation in patients with non-Hodgkin’s lymphoma and multiple myeloma (PMID: 20360402). Motixafortide is a CXCR4 inhibitor with extended in vivo activity (>48 h) that has been shown in preclinical and clinical trials to rapidly mobilize robust numbers of hematopoietic stem and progenitor cells (HSPCs) in preparation for hematopoietic stem-cell transplantation (HCT), while preferentially mobilizing increased numbers of more primitive HSPCs by immunophenotyping and single-cell RNA expression profiling (PMID: 37250913).
Cell line: HEK293 cells
Purification: bioluminescence resonance energy transfer
Reference: PMID 25053617

Subunits (1):
- CXCR4 (C-X-C motif chemokine receptor 4): C-X-C chemokine receptor type 4
